EC 1.1.1.1: alcohol dehydrogenase (BRENDA) (part 19 of 39)

Ki:
- inhibition kinetics; Homo sapiens [Plapp 2003]
- 0.00008 mM for caffeic acid (at 37°C in 0.1 M Na-K phosphate buffer (pH 7.4)); Mus musculus [Haseba 2008]
- 0.0032 mM for 4-iodopyrazole (apparent value); Saccharolobus solfataricus [Raia 2001]
- 0.0047 mM for 4-androsten-3,17-dione (pH 7.3, 37°C, versus cyclohexanone); Homo sapiens [Plapp 2003]
- 0.0047 mM for 5alpha-androstan-17beta-ol-3-one (pH 7.3, 37°C, versus cyclohexanone); Homo sapiens [Plapp 2003]
- 0.0051 mM for pyrazole (at 37°C in 0.1 M Na-K phosphate buffer (pH 7.4)); Mus musculus [Haseba 2008]
- 0.0079 mM for Vanillin (at 37°C in 0.1 M Na-K phosphate buffer (pH 7.4)); Mus musculus [Haseba 2008]
- 0.009 mM for 4-Methylpyrazole (apparent value); Saccharolobus solfataricus [Raia 2001]
- 0.014 mM for 5alpha-androstan-17beta-ol-3-one (pH 7.3, 37°C, versus ethanol); Homo sapiens [Plapp 2003]
- 0.0156 mM for syringaldehyde (at 37°C in 0.1 M Na-K phosphate buffer (pH 7.4)); Mus musculus [Haseba 2008]
- 0.022 mM for ellagic acid (at 37°C in 0.1 M Na-K phosphate buffer (pH 7.4)); Mus musculus [Haseba 2008]
- 0.025 mM for mithramycin (in 50 mM Tris-HCl, pH 8.0 at 25°C); Saccharomyces cerevisiae [Devi 2009]
- 0.026 mM for octanoic acid (pH 7.5, 25°C, wild-type enzyme, versus NAD+); Mus musculus [Stroemberg 2004]
- 0.028 mM for 5alpha-androstan-17beta-ol-3-one (pH 7.3, 37°C, versus NAD+); Homo sapiens [Plapp 2003]
- 0.035 mM for cyclohexylformamide (pH 7.5, 25°C, wild-type enzyme, versus benzaldehyde); Mus musculus [Stroemberg 2004]
- 0.037 mM for octanoic acid (pH 7.5, 25°C, wild-type enzyme, versus octanol); Mus musculus [Stroemberg 2004]
- 0.038 mM for mithramycin (in 50 mM Tris-HCl, pH 8.0 at 25°C); Saccharomyces cerevisiae [Devi 2009]
- 0.072 mM for cyclohexylformamide (pH 7.5, 25°C, wild-type enzyme, versus NADH); Mus musculus [Stroemberg 2004]
- 0.13 mM for pyrazole (apparent value); Saccharolobus solfataricus [Raia 2001]
- 0.47 mM for 4-Methylpyrazole; Klebsiella pneumoniae [Nosova 1997]
- 1.32 mM for furfural (mutant S110P/Y295C, pH 6.7, 30°C); Saccharomyces cerevisiae [Laadan 2014]
- 1.7 mM for ethanol (isozyme ADH1C, using 1-hydroxymethylpyrene as substrate); Homo sapiens [Kollock 2008]
- 12.53 mM for acetaldehyde (wild-type, pH 6.7, 30°C); Saccharomyces cerevisiae [Laadan 2014]
- 1363 mM for furfural (wild-type, pH 6.7, 30°C); Saccharomyces cerevisiae [Laadan 2014]
- 1470 mM for ethanol (isozyme ADH3, using 1-hydroxymethylpyrene as substrate); Homo sapiens [Kollock 2008]
- 18.26 mM for 4-Methylpyrazole; Escherichia coli [Nosova 1997]
- 2.1 mM for Butyraldehyde (wild-type, pH 8.0, 60°C); Geobacillus stearothermophilus [Kirmair 2015]
- 20.8 mM for 5-hydroxymethylfurfural (mutant S110P/Y295C, pH 6.7, 30°C); Saccharomyces cerevisiae [Laadan 2014]
- 3.3 mM for ethanol (isozyme ADH4, using 1-hydroxymethylpyrene as substrate); Homo sapiens [Kollock 2008]
- 46 mM for acetaldehyde (mutant S110P/Y295C, pH 6.7, 30°C); Saccharomyces cerevisiae [Laadan 2014]
- 6.4 mM for 4-Methylpyrazole; Klebsiella oxytoca [Nosova 1997]
- 6.64 mM for 4-Methylpyrazole; Pseudomonas aeruginosa [Nosova 1997]
- 9.7 mM for Cyclohexanol (pH 8.0, 25°C); Equus caballus [Malver 2014]
- 96 mM for propan-2-ol (pH 8.0, 25°C); Equus caballus [Malver 2014]

IC50:
- 1.7 mM for guanidine hydrochloride (wild type enzyme); Saccharolobus solfataricus [Giordano 1999]
- 11 mM for 6-amino-1-hexanol (pH 9.0, 25°C, recombinant enzyme); Equus caballus [Huang 2018]
- 2.2 mM for guanidine hydrochloride (mutant enzyme N249Y); Saccharolobus solfataricus [Giordano 1999]
- 9.33 mM for 5-amino-1-pentanol (pH 9.0, 25°C, recombinant enzyme); Equus caballus [Huang 2018]

KM:
- Km for isozymes ADH1, and ADH4 for all retinoid substrates in forward and reverse reaction; Mus musculus [Martras 2004b]
- Km for isozymes ADH1B1, ADH1B2, and ADH4 for all retinoid substrates in forward and reverse reaction; Homo sapiens [Martras 2004b]
- Km values for the class I isoenzymes with the substrates ethanol, methanol, ethylene glycol, benzyl alcohol, octanol, cyclohexanol and 16-hydroxyhexadecanoic acid; Homo sapiens [Wagner 1983]
- Km-values of active-site Co(II)substituted enzyme; Equus caballus [Adolph 1991]
- Michaelis-Menten kinetics; Crocus sativus, Carboxydothermus hydrogenoformans, Citrobacter sp. S-77, Chlamydomonas reinhardtii [Hadizadeh 2004, Zhou 2013, Tsuji 2016b, Van Lis 2017]
- detailed kinetic mechanism, steady-state kinetics for wild-type and mutant enzymes, investigation of pH-dependency; Equus caballus [LeBrun 2004]
- detailed kinetics, computational analysis of the reaction mechanism; Scaptodrosophila lebanonensis [Koumanov 2003]
- effects of tert-butanol, butyramide, valeramide and capronamide on KM-value for ethanol; Mus musculus [Haseba 2006]
- kinetic data füor wild-type enzyme and chimeric enzyme created by insertion of an RTX domain from the adenylate cyclase of Bordetella pertussis into a loop near the catalytic active site of the thermostable alcohol dehydrogenase D (AdhD) from Pyrococcus furiosus; Pyrococcus furiosus [Abdallah 2018]
- kinetics; Equus caballus, Thermoanaerobacter brockii [Fontaine 2002, Miroliaei 2002]
- kinetics of ethanol oxidation; Drosophila melanogaster, Drosophila simulans [Heinstra 1988]
- kinetics of native and modified enzyme with coenzyme analogues; Equus caballus [Plapp 1986]
- models for the Michaelis complexes with NAD+-alcohol and NADH-aldehyde are proposed; Equus caballus [Plapp 2021]
- pH-dependence of Km-value; Saccharomyces cerevisiae [Mazid 1982]
- pre-steady-state and Michaelis-Menten steady-state kinetics, molecular dynamics simulations of enzyme-substrate interactions in the Michaelis complexes of wild-type ADH-A and Y294F/W295A double mutant. Interdependency between substrate/product and the cofactor in the ternary complex is determined, which directly affects the NADH dissociation rates, therefore, this substrate-coenzyme crosstalk plays a direct role in determining the turnover rates. Model of the kinetic mechanism of ADH-A, overview; Rhodococcus ruber [Enugala 2020]
- reaction kinetics at different pH values, overview; Saccharomyces cerevisiae [Kamenskikh 2018]
- steady-state kinetics; Homo sapiens [Plapp 2003]
- steady-state kinetics, MW 25 kDa; Homo sapiens [Stroemberg 2002]
- steady-state kinetics, kinetic mechanism; Homo sapiens [Chou 2002]
- wild-type and mutant forms of the 3 isozymes, steady-state kinetics, detailed kinetic analysis, at different pH values and temperatures; Saccharomyces cerevisiae [Leskovac 2002]
- 0.000035 mM for 1-formyl-8-methylpyrene (isozyme ADH4, at 21-23°C); Homo sapiens [Kollock 2008]
- 0.000036 mM for 1-formyl-6-methylpyrene (isozyme ADH4, at 21-23°C); Homo sapiens [Kollock 2008]
- 0.00024 mM for 1-formyl-8-methylpyrene (isozyme ADH2, at 21-23°C); Homo sapiens [Kollock 2008]
- 0.00028 mM for 1-hydroxymethyl-6-methylpyrene (isozyme ADH4, at 21-23°C); Homo sapiens [Kollock 2008]
- 0.00031 mM for 1-hydroxymethyl-8-methylpyrene (isozyme ADH3, at 21-23°C); Homo sapiens [Kollock 2008]
- 0.00032 mM for 1-formyl-6-methylpyrene (isozyme ADH2, at 21-23°C); Homo sapiens [Kollock 2008]
- 0.00037 mM for 4-hydroxymethylpyrene (isozyme ADH3, at 21-23°C); Homo sapiens [Kollock 2008]
- 0.0004 mM for NADH (pH 8.0, 60°C); Aeropyrum pernix [Hirakawa 2004]
- 0.00048 mM for 2-hydroxymethylpyrene (isozyme ADH1C, at 21-23°C); Homo sapiens [Kollock 2008]
- 0.00048 mM for 4-formylpyrene (isozyme ADH4, at 21-23°C); Homo sapiens [Kollock 2008]
- 0.0005 mM for 1-formylpyrene (isozyme ADH1C, at 21-23°C); Homo sapiens [Kollock 2008]
- 0.00055 mM for 1-formylpyrene (isozyme ADH3, at 21-23°C); Homo sapiens [Kollock 2008]
- 0.00057 mM for 1-hydroxymethyl-6-methylpyrene (isozyme ADH3, at 21-23°C); Homo sapiens [Kollock 2008]
- 0.00059 mM for 1-hydroxymethylpyrene (isozyme ADH3, at 21-23°C); Homo sapiens [Kollock 2008]
- 0.0007 mM for Hexanol; Alligator mississippiensis [Persson 1993]
- 0.00075 mM for 1-hydroxymethylpyrene (isozyme ADH1C, at 21-23°C); Homo sapiens [Kollock 2008]
- 0.0009 mM for 1-formyl-6-methylpyrene (isozyme ADH1C, at 21-23°C); Homo sapiens [Kollock 2008]
- 0.00092 mM for 1-formylpyrene (isozyme ADH4, at 21-23°C); Homo sapiens [Kollock 2008]
- 0.001 mM for 4-formylpyrene (isozyme ADH1C, at 21-23°C); Homo sapiens [Kollock 2008]
- 0.001 mM for 4-hydroxymethylpyrene (isozyme ADH1C, at 21-23°C); Homo sapiens [Kollock 2008]
- 0.001 mM for NAD+ (pH 8.0, 60°C); Aeropyrum pernix [Hirakawa 2004]
- 0.00115 mM for 1-hydroxymethyl-6-methylpyrene (isozyme ADH1C, at 21-23°C); Homo sapiens [Kollock 2008]
- 0.00131 mM for 1-formyl-8-methylpyrene (isozyme ADH1C, at 21-23°C); Homo sapiens [Kollock 2008]
- 0.0014 mM for Octanol; Alligator mississippiensis [Persson 1993]
- 0.00149 mM for 1-formyl-8-methylpyrene (isozyme ADH3, at 21-23°C); Homo sapiens [Kollock 2008]
- 0.0016 mM for 1-hydroxymethyl-8-methylpyrene (isozyme ADH4, at 21-23°C); Homo sapiens [Kollock 2008]
- 0.0017 mM for NADH (isoenzyme ADH-2, pH 7.5); Rattus norvegicus [Julia 1987]
- 0.0021 mM for 2-formylpyrene (isozyme ADH1C, at 21-23°C); Homo sapiens [Kollock 2008]
- 0.0021 mM for 4-formylpyrene (isozyme ADH3, at 21-23°C); Homo sapiens [Kollock 2008]
- 0.0025 mM for Anisaldehyde; Saccharolobus solfataricus [Rella 1987]
- 0.0025 mM for NADH; Homo sapiens [Wagner 1984]
- 0.0029 mM for 2-formylpyrene (isozyme ADH2, at 21-23°C); Homo sapiens [Kollock 2008]
- 0.0029 mM for 4-hydroxymethylpyrene (isozyme ADH4, at 21-23°C); Homo sapiens [Kollock 2008]
- 0.003 mM for 5beta-androstan-3beta-ol-17-one (pH 7.3, 37°C, recombinant enzyme); Equus caballus [Plapp 2003]
- 0.0035 mM for NADH (pH 10.5, 65°C); Thermus thermophilus [Pennacchio 2008]
- 0.0036 mM for 5alpha-androstan-17beta-ol-3-one (pH 7.3, 37°C, ADH1C*2 (gamma2gamma2)); Homo sapiens [Plapp 2003]
- 0.0036 mM for 5beta-pregnan-3,20-dione (pH 7.3, 37°C, ADH1C*2 (gamma2gamma2)); Homo sapiens [Plapp 2003]
- 0.0038 mM for 1-formyl-6-methylpyrene (isozyme ADH3, at 21-23°C); Homo sapiens [Kollock 2008]
- 0.0038 mM for 4-formylpyrene (isozyme ADH2, at 21-23°C); Homo sapiens [Kollock 2008]
- 0.004 mM for 4-hydroxy-retinol (pH 7.5, 25°C, isozyme ADH1B1); Homo sapiens [Martras 2004a]
- 0.0044 mM for 2-hydroxymethylpyrene (isozyme ADH2, at 21-23°C); Homo sapiens [Kollock 2008]
- 0.0051 mM for NADH (reduction of octanal); Coturnix coturnix [Nussrallah 1989]
- 0.0051 mM for NADP+ (45°C, pH 8.8, cosubstrate: 2,3-butanediol, wild-type enzyme); Pyrococcus furiosus [Campbell 2010]
- 0.006 mM for Hexanol (recombinant isozyme ADH4, pH 7.5, 25°C); Mus musculus [Martras 2004b]
- 0.0064 mM for 1-hydroxymethyl-6-methylpyrene (isozyme ADH2, at 21-23°C); Homo sapiens [Kollock 2008]
- 0.0064 mM for 1-hydroxymethyl-8-methylpyrene (isozyme ADH2, at 21-23°C); Homo sapiens [Kollock 2008]
- 0.0064 mM for NADH (isoenzyme beta1,beta1); Homo sapiens [Wagner 1984]
- 0.0069 mM for 2-formylpyrene (isozyme ADH4, at 21-23°C); Homo sapiens [Kollock 2008]
- 0.00694 mM for NAD+ (pH 7.5); Oryctolagus cuniculus [Hoshino 1985]
- 0.007 mM for benzyl alcohol (0.1 M glycine-NaOH buffer, pH 10.0, 25°C); Homo sapiens [Ditlow 1984]
- 0.007 mM for NADH (isoenzyme gamma1,gamma1); Homo sapiens [Wagner 1984]
- 0.007 mM for Octanol (0.1 M glycine-NaOH buffer, pH 10.0, 25°C); Homo sapiens [Ditlow 1984]
- 0.0074 mM for NAD+ (isoenzyme beta1,beta1); Homo sapiens [Bosron 1983]
- 0.0074 mM for NAD+ (isoenzyme beta2,beta2); Homo sapiens [Wagner 1984]
- 0.0079 mM for NAD+ (isoenzyme gamma1,gamma1); Homo sapiens [Wagner 1984, Bosron 1983]
- 0.008 mM for 5beta-cholanic acid-3-one (pH 7.3, 37°C, recombinant enzyme); Equus caballus [Plapp 2003]
- 0.008 mM for Cyclohexanol (isoenzyme alpha,gamma1); Homo sapiens [Wagner 1983]
- 0.008 mM for NADH (mutant enzyme W95L, in 0.1 M glycine-NaOH buffer (pH 10.5), at 65°C); Saccharolobus solfataricus [Pennacchio 2009]
- 0.0086 mM for acetaldehyde; Sporotrichum pulverulentum [Rudge 1986]
- 0.0087 mM for NAD+ (isoenzyme gamma2,gamma2); Homo sapiens [Wagner 1984, Bosron 1983]
- 0.009 mM for 2-formylpyrene (isozyme ADH3, at 21-23°C); Homo sapiens [Kollock 2008]
- 0.009 mM for all-trans-retinol; Homo sapiens [Kedishvili 1995]
- 0.009 mM for Octanol (recombinant allozyme Ile308, pH 7.5, 25°C); Homo sapiens [Stroemberg 2002]
- 0.009 mM for trans-cinnamaldehyde (wild type enzyme, in 0.1 M glycine-NaOH buffer (pH 10.5), at 65°C); Saccharolobus solfataricus [Pennacchio 2009]
- 0.01 mM for NADH (in 200 mM bicine, pH 6.0, at 60°C); Thermus sp. [Hoellrigl 2008]
- 0.01 mM for NADH (wild type enzyme, in 0.1 M glycine-NaOH buffer (pH 10.5), at 65°C); Saccharolobus solfataricus [Pennacchio 2009]
- 0.011 mM for 4-hydroxy-retinol (pH 7.5, 25°C, isozyme ADH1B2); Homo sapiens [Martras 2004a]
- 0.011 mM for 5beta-androstan-17beta-ol-3-one (pH 7.3, 37°C, recombinant enzyme); Equus caballus [Plapp 2003]
- 0.011 mM for 9-cis-retinol (isozyme ADH1B1, pH 7.5, 25°C); Homo sapiens [Martras 2004b]
- 0.011 mM for all-trans-retinal (pH 7.5, 25°C, isozyme ADH1B1); Homo sapiens [Martras 2004a]
- 0.011 mM for NAD+ (oxidation of ethanol); Scaptodrosophila lebanonensis [Winberg 1986]
- 0.011 mM for NADH (isoenzyme alpha,alpha); Homo sapiens [Wagner 1984]
- 0.011 mM for octan-1-ol (enzyme form ADH-3); Coturnix coturnix [Nussrallah 1989]
- 0.011 mM for retinol (recombinant allozyme Ile308, pH 7.5, 25°C); Homo sapiens [Stroemberg 2002]
- 0.012 mM for (S)-2-butanol (wild type enzyme, in 0.1 M glycine-NaOH buffer (pH 10.5), at 65°C); Saccharolobus solfataricus [Pennacchio 2009]
- 0.012 mM for 1-formylpyrene (isozyme ADH2, at 21-23°C); Homo sapiens [Kollock 2008]
- 0.012 mM for all-trans-retinal (pH 7.5, 25°C, isozyme ADH1B2); Homo sapiens [Martras 2004a]
- 0.012 mM for benzyl alcohol; Brevibacterium sp. [Hirano 2005]
- 0.012 mM for butanol (pyrazole-sensitive enzyme, pH 7.5); Saimiri sciureus [Dafeldecker 1981a]
- 0.012 mM for hexaldehyde; Equus caballus [Ryzewski 1977]
- 0.012 mM for NADH (enzyme form ADH II); Zymomonas mobilis [Kinoshita 1985]
- 0.012 mM for Pentanol (pyrazole-sensitive enzyme, pH 7.5); Saimiri sciureus [Dafeldecker 1981a]
- 0.012 mM for retinol (recombinant allozyme Val308, pH 7.5, 25°C); Homo sapiens [Stroemberg 2002]
- 0.013 mM for 12-hydroxydodecanoate (isoenzyme ADH-3, pH 10.0); Rattus norvegicus [Julia 1987]
- 0.013 mM for acetaldehyde (70°C, pH 9.0, 50 mM Tris-HCl, 4 M NaCl); Natronomonas pharaonis [Cao 2008]
- 0.013 mM for benzyl alcohol; Saccharolobus solfataricus [Rella 1987]
- 0.013 mM for benzyl alcohol (enzyme form ADH-2); Coturnix coturnix [Nussrallah 1989]
- 0.013 mM for NAD+ (isoenzyme alpha,alpha); Homo sapiens [Wagner 1984, Bosron 1983]
- 0.013 mM for NADH (wild type enzyme, at 65°C, in the presence of benzaldehyde); Saccharolobus solfataricus [Giordano 1999]
- 0.0145 mM for benzylalcohol (in 50 mM glycine-NaOH at pH 10.0); Sulfolobus sp. [Cannio 1996]
- 0.015 mM for 4-hydroxy-retinol (pH 7.5, 25°C, isozyme ADH4); Homo sapiens [Martras 2004a]
- 0.016 mM for NADH (pH 7.7, 60°C); Geobacillus stearothermophilus [Pennacchio 2013b]
- 0.016 mM for Octanol (recombinant allozyme Val308, pH 7.5, 25°C); Homo sapiens [Stroemberg 2002]
- 0.017 mM for 4-oxo-retinal (pH 7.5, 25°C, isozyme ADH4); Homo sapiens [Martras 2004a]
- 0.0172 mM for ethanol (in 50 mM glycine-NaOH at pH 10.0); Sulfolobus sp. [Cannio 1996]
- 0.018 mM for 11-cis-retinol (isozyme ADH1B2, pH 7.5, 25°C); Homo sapiens [Martras 2004b]
- 0.018 mM for Pentanol (pyrazole-sensitive enzyme, pH 10.0); Saimiri sciureus [Dafeldecker 1981a]
- 0.019 mM for propan-1-ol; Saccharolobus solfataricus [Rella 1987]
- 0.02 mM for (R)-2-phenylpropanol; Brevibacterium sp. [Hirano 2005]
- 0.02 mM for 12-hydroxydodecanoate (isoenzyme BB-ADH); Mesocricetus auratus [Keung 1996]
- 0.02 mM for all-trans-retinol (isoenzyme TT-ADH); Mesocricetus auratus [Keung 1996]
- 0.02 mM for butanol (pyrazole-sinensitive enzyme, pH 10.0); Saimiri sciureus [Dafeldecker 1981a]
- 0.02 mM for n-Hexanol (isoenzyme TT-ADH); Mesocricetus auratus [Keung 1996]
- 0.02 mM for NAD+ (cosubstrate butan-1-ol, pH 7.0, 30°C); Mycobacterium sp. [Takeda 2014]
- 0.02 mM for NADH (reduction of acetaldehyde); Megalodesulfovibrio gigas [Hensgens 1993]
- 0.021 mM for 2-Methylcyclohexanol; Saccharolobus solfataricus [Rella 1987]
- 0.021 mM for 5alpha-androstan-17beta-ol-3-one (isoenzyme 2); Rattus norvegicus [Mezey 1983]
- 0.021 mM for NADH; Sporotrichum pulverulentum [Rudge 1986]
- 0.022 mM for ethanol (70°C, pH 9.0, 50 mM Tris-HCl, 4 M NaCl); Natronomonas pharaonis [Cao 2008]
- 0.022 mM for ethanol (isoenzyme beta1,beta1, 0.1 M sodium phosphate buffer, pH 7.5, at 25 °C); Homo sapiens [Burnell 1989]
- 0.022 mM for NAD+; Homo sapiens [Woronick 1975]
- 0.023 mM for 9-cis-retinol (isozyme ADH1B2, pH 7.5, 25°C); Homo sapiens [Martras 2004b]
- 0.023 mM for all-trans-retinol (pH 7.5, 25°C, isozyme ADH4); Homo sapiens [Martras 2004a]
- 0.024 mM for 3,4-dihydro-retinol (pH 7.5, 25°C, isozyme ADH1B2); Homo sapiens [Martras 2004a]
- 0.024 mM for 4-methoxybenzaldehyde (wild type enzyme, at 65°C); Saccharolobus solfataricus [Giordano 1999]
- 0.025 mM for 1-Octanol (isoenzyme ADH-3, pH 10.0); Rattus norvegicus [Julia 1987]
- 0.025 mM for 1-phenylethanol; Brevibacterium sp. [Hirano 2005]
- 0.025 mM for 3,4-dihydro-retinal (pH 7.5, 25°C, isozyme ADH1B2); Homo sapiens [Martras 2004a]
- 0.025 mM for 4-oxo-retinal (pH 7.5, 25°C, isozyme ADH1B1); Homo sapiens [Martras 2004a]
- 0.025 mM for 5alpha-androstan-17beta-ol-3-one (isoenzyme 2); Rattus norvegicus [Mezey 1983]
- 0.025 mM for NAD+; Homo sapiens [Wagner 1984]
- 0.026 mM for 3,4-dihydro-retinal (pH 7.5, 25°C, isozyme ADH4); Homo sapiens [Martras 2004a]
- 0.027 mM for 1-Pentanol (wild type enzyme, in 0.1 M glycine-NaOH buffer (pH 10.5), at 65°C); Saccharolobus solfataricus [Pennacchio 2009]
- 0.027 mM for 4-oxo-retinal (pH 7.5, 25°C, isozyme ADH1B2); Homo sapiens [Martras 2004a]
- 0.027 mM for 5alpha-androstan-17beta-ol-3-one (isoenzyme 4); Rattus norvegicus [Mezey 1983]
- 0.027 mM for 5beta-Pregnan-3beta-ol-20-one (pH 7.3, 37°C, ADH1C*2 (gamma2gamma2)); Homo sapiens [Plapp 2003]
- 0.027 mM for NADH (enzyme form ADH I); Zymomonas mobilis [Kinoshita 1985]
- 0.028 mM for 3,4-dihydro-retinol (pH 7.5, 25°C, isozyme ADH4); Homo sapiens [Martras 2004a]
- 0.028 mM for NAD+ (oxidation of propan-2-ol); Scaptodrosophila lebanonensis [Winberg 1986]
- 0.0283 mM for 1-hydroxymethylpyrene (isozyme ADH4, at 21-23°C); Homo sapiens [Kollock 2008]
- 0.03 mM for all-trans-retinol (isoenzyme BB-ADH); Mesocricetus auratus [Keung 1996]
- 0.03 mM for all-trans-retinol (isozyme ADH1B1, pH 7.5, 25°C); Homo sapiens [Martras 2004b]
- 0.03 mM for all-trans-retinol (pH 7.5, 25°C, isozyme ADH1B1); Homo sapiens [Martras 2004a]
- 0.03 mM for benzaldehyde (wild type enzyme, at 65°C); Saccharolobus solfataricus [Giordano 1999]
- 0.03 mM for benzaldehyde (wild type enzyme, in 0.1 M glycine-NaOH buffer (pH 10.5), at 65°C); Saccharolobus solfataricus [Pennacchio 2009]
- 0.03 mM for cinnamaldehyde (pH 7.7, 60°C); Geobacillus stearothermophilus [Pennacchio 2013b]
- 0.03 mM for Cyclohexanol (wild type enzyme, at 65°C); Saccharolobus solfataricus [Giordano 1999]
- 0.03 mM for Cyclohexanol (wild type enzyme, in 0.1 M glycine-NaOH buffer (pH 10.5), at 65°C); Saccharolobus solfataricus [Pennacchio 2009]
- 0.03 mM for Hexanol; Equus caballus [Ryzewski 1977]
- 0.03 mM for n-butanol (isoenzyme BB-ADH); Mesocricetus auratus [Keung 1996]
- 0.03 mM for NADH (in 50 mM Tris-HCl (pH 7.5) containing 0.25 mM benzaldehyde, at 65°C); Saccharolobus solfataricus [Raia 2001]
- 0.03 mM for NADH (isozyme ADH II, pH 6.0, 25°C); Acetobacter pasteurianus [Chinnawirotpisan 2003]
- 0.03 mM for NADH (native enzyme, at 55°C); Saccharolobus solfataricus [Raia 1996]
- 0.03 mM for NADH (pH 8.5); Crocus sativus [Hadizadeh 2004]
- 0.031 mM for 3-oxo-5beta-androstan-17beta-ol; Equus caballus [Ryzewski 1977]
- 0.032 mM for 3-Phenyl-1-propanol (0.1 M glycine-NaOH buffer, pH 10.0, 25°C); Homo sapiens [Ditlow 1984]
- 0.032 mM for 3beta-7alpha-dihydroxy-5beta-cholanoate (isoenzyme 3); Rattus norvegicus [Mezey 1983]
- 0.033 mM for 2-hydroxymethylpyrene (isozyme ADH4, at 21-23°C); Homo sapiens [Kollock 2008]
- 0.033 mM for 3-phenylpropanol; Brevibacterium sp. [Hirano 2005]
- 0.033 mM for all-trans-retinol (isozyme ADH1B2, pH 7.5, 25°C); Homo sapiens [Martras 2004b]
- 0.033 mM for all-trans-retinol (pH 7.5, 25°C, isozyme ADH1B2); Homo sapiens [Martras 2004a]
- 0.033 mM for NADPH (45°C, pH 6.1, cosubstrate: 3-hydroxy-2-butanone, mutant enzyme K249G/H255R); Pyrococcus furiosus [Campbell 2010]
- 0.034 mM for all-trans-retinal (pH 7.5, 25°C, isozyme ADH4); Homo sapiens [Martras 2004a]
- 0.034 mM for Vanillyl alcohol (0.1 M glycine-NaOH buffer, pH 10.0, 25°C); Homo sapiens [Ditlow 1984]
- 0.035 mM for 1-Hexanol (wild type enzyme, in 0.1 M glycine-NaOH buffer (pH 10.5), at 65°C); Saccharolobus solfataricus [Pennacchio 2009]
- 0.035 mM for 11-cis-retinol (isozyme ADH1B1, pH 7.5, 25°C); Homo sapiens [Martras 2004b]
- 0.035 mM for NADH (65°C); Thermus thermophilus [Pennacchio 2008]
- 0.036 mM for NADH; Saccharolobus solfataricus, Meyerozyma guilliermondii [Ammendola 1992, Indrati 1992]
- 0.037 mM for NAD+ (wild-type enzyme ADH1-1S); Zea mays [Osterman 1993]
- 0.038 mM for 1-Heptanol (wild type enzyme, in 0.1 M glycine-NaOH buffer (pH 10.5), at 65°C); Saccharolobus solfataricus [Pennacchio 2009]
- 0.038 mM for NAD+ (mutant enzyme ADH1-1S1108); Zea mays [Osterman 1993]
- 0.038 mM for NADH (wild-type, 60°C, pH 6.0, presence of 0.1 mM Zn2+); Parageobacillus thermoglucosidasius [Extance 2013]
- 0.04 mM for 1-Hexanol (mutant enzyme W95L, in 0.1 M glycine-NaOH buffer (pH 10.5), at 65°C); Saccharolobus solfataricus [Pennacchio 2009]

References:
[Woronick 1975] Woronick, C.L. Alcohol dehydrogenase from human liver (1975), Methods Enzymol., 41B, 369-374.
[Wagner 1983] Wagner, F.W.; Burger, A.R.; Vallee, B.L. Kinetic properties of human liver alcohol dehydrogenase: oxidation of alcohols by class I isoenzymes (1983), Biochemistry, 22, 1857-1863.
[Ditlow 1984] Ditlow, C.C.; Holmquist, B.; Morelock, M.M.; Vallee, B.L. Physical and enzymatic properties of a class II alcohol dehydrogenase isozyme of human liver: pi-ADH (1984), Biochemistry, 23, 6363-6368.
[Wagner 1984] Wagner, F.W.; Pares, X.; Holmquist, B.; Vallee, B.L. Physical and enzymatic properties of a class III isozyme of human liver alcohol dehydrogenase: chi-ADH (1984), Biochemistry, 23, 2193-2199.
[Bosron 1983] Bosron, W.F.; Magnes, L.J.; Li, T.K. Kinetic and electrophoretic properties of native and recombined isoenzymes of human liver alcohol dehydrogenase (1983), Biochemistry, 22, 1852-1857.
[Burnell 1989] Burnell, J.C.; Li, T.K.; Bosron, W.F. Purification and steady-state kinetic characterization of human liver beta 3 beta 3 alcohol dehydrogenase (1989), Biochemistry, 28, 6810-6815.
[Dafeldecker 1981a] Dafeldecker, W.P.; Pares, X.; Vallee, B.L.; Bosron, W.F.; Li, T.K. Simian liver alcohol dehydrogenase: isolation and characterization of isoenzymes from Saimiri sciureus (1981), Biochemistry, 20, 856-861.
[Adolph 1991] Adolph, H.W.; Maurer, P.; Schneider-Bernloehr, H.; Sartorius, C.; Zeppezauer, M. Substrate specificity and stereoselectivity of horse liver alcohol dehydrogenase. Kinetic evaluation of binding and activation parameters controlling the catalytic cycles of unbranched, acyclic secondary alcohols and ketones as substrates of the native and active-site-specific Co(II)-substituted enzyme (1991), Eur. J. Biochem., 201, 615-625.
[Ryzewski 1977] Ryzewski, C.N.; Pietruszko, R. Horse liver alcohol dehydrogenase SS: purification and characterization of the homogenous isoenzyme (1977), Arch. Biochem. Biophys., 183, 73-82.
[Hoshino 1985] Hoshino, T.; Ishigura, I.; Ohta, Y. Rabbit liver alcohol dehydrogenase: purification and properties (1985), J. Biochem., 97, 1163-1172.
[Julia 1987] Julia, P.; Farres, J.; Pares, X. Characterization of three isoenzymes of rat alcohol dehydrogenase. Tissue distribution and physical and enzymatic properties (1987), Eur. J. Biochem., 162, 179-189.
[Mezey 1983] Mezey, E.; Potter, J.J. Separation and partial characterization of multiple forms of rat liver alcohol dehydrogenase (1983), Arch. Biochem. Biophys., 225, 787-794.
[Kedishvili 1995] Kedishvili, N.Y.; Bosron, W.F.; Stone, C.L.; Hurley, T.D.; Peggs, C.F.; Thomasson, H.R.; Popov, K.M.; Carr, L.G.; Edenberg, H.J.; Li, T.K. Expression and kinetic characterization of recombinant human stomach alcohol dehydrogenase. Active-site amino acid sequence explains substrate specificity copared with liver isozymes (1995), J. Biol. Chem., 270, 3625-3630.
[Plapp 1986] Plapp, B.V.; Sogin, D.C.; Dworschack, R.T.; Bohlken, D.P.; Woenckhaus, C. Kinetics of native and modified liver alcohol dehydrogenase with coenzyme analogues: isomerization of enzyme-nicotinamide adenine dinucleotide complex (1986), Biochemistry, 25, 5396-5402.
[Nussrallah 1989] Nussrallah, B.A.; Dam, R.; Wagner, F.W. Characterization of Coturnix quail liver alcohol dehydrogenase enzymes (1989), Biochemistry, 28, 6245-6251.
[Winberg 1986] Winberg, J.O.; Hovik, R.; McKinley-McKee, J.S.; Juan, E.; Gonzalez-Duarte, R. Biochemical properties of alcohol dehydrogenase from Drosophila lebanonensis (1986), Biochem. J., 235, 481-490.
[Heinstra 1988] Heinstra, P.W.H.; Thoerig, G.E.W.; Scharloo, W.; Drenth, W.; Nolte, R.J.M. Kinetics and thermodynamics of ethanol oxidation catalyzed by genetic variants of the alcohol dehydrogenase from Drosophila melanogaster and D. simulans (1988), Biochim. Biophys. Acta, 967, 224-233.
[Rella 1987] Rella, R.; Raia, C.A.; Pensa, M.; Pisani, F.M.; Gambacorta, A.; de Rosa, M.; Rossi, M. A novel archaebacterial NAD+-dependent alcohol dehydrogenase. Purification and properties (1987), Eur. J. Biochem., 167, 475-479.
[Kinoshita 1985] Kinoshita, S.; Kakizono, T.; Kadota, K.; Das, K.; Taguchi, H. Purification of two alcohol dehydrogenases from Zymomonas mobilis and their properties (1985), Appl. Microbiol. Biotechnol., 22, 249-254.
[Ammendola 1992] Ammendola, S.; Raia, C.A.; Caruso, C.; Camardella, L.; D'Auria, S.; De Rosa, M.; Rossi, M. Thermostable NAD(+)-dependent alcohol dehydrogenase from Sulfolobus solfataricus: gene and protein sequence determination and relationship to other alcohol dehydrogenases (1992), Biochemistry, 31, 12514-12523.
[Rudge 1986] Rudge, J.; Bickerstaff, G.F. Purification and properties of an alcohol dehydrogenase from Sporotrichum pulverulentum (1986), Enzyme Microb. Technol., 8, 120-124.
[Indrati 1992] Indrati, R.; Ohita, Y. Purification and properties of alcohol dehydrogenase from a mutant strain of Candida guilliermondii (1992), Can. J. Microbiol., 38, 953-957.
[Mazid 1982] Mazid, M.A.; Laidler, K.J. pH Dependence of free and immobilized yeast alcohol dehydrogenase kinetics (1982), Can. J. Microbiol., 60, 100-107.
[Keung 1996] Keung, W.M. Isolation and characterization of three alcohol dehydrogenase isozymes from Syrian golden hamster (1996), Alcohol. Clin. Exp. Res., 20, 213-220.
[Osterman 1993] Osterman, J.C.; Chiang, Y.; Markwell, J. Characterization of mutation-induced changes in the maize (Zea mays L.) ADH1-1S1108 alcohol dehydrogenase (1993), Biochem. Genet., 31, 497-506.
[Hensgens 1993] Hensgens, C.M.H.; Vonck, J.; van Beeumen, J.; Bruggen, E.F.J.; Hansen, T.A. Purification and characterization of an oxygen-labile, NAD-dependent alcohol dehydrogenase from Desulfovibrio gigas (1993), J. Bacteriol., 175, 2859-2863.
[Persson 1993] Persson, B.; Bergman, T.; Keung, W.M.; Waldenstroem, U.; Holmquist, B.; Vallee, B.L.; Joernvall, H. Basic features of class-I alcohol dehydrogenase variable and constant segments coordinated by inter-class and intra-class variabvility. Conclusions from characterization of the alligator enzyme (1993), Eur. J. Biochem., 216, 49-56.
[Hadizadeh 2004] Hadizadeh, M.; Keyhani, E. Detection and kinetic properties of alcohol dehydrogenase in dormant corm of Crocus sativus L (2004), Acta Hortic., 650, 127-139.
[Martras 2004a] Martras, S.; Alvarez, R.; Gallego, O.; Dominguez, M.; de Lera, A.R.; Farres, J.; Pares, X. Kinetics of human alcohol dehydrogenase with ring-oxidized retinoids: effect of Tween 80 (2004), Arch. Biochem. Biophys., 430, 210-217.
[Stroemberg 2004] Stroemberg, P.; Svensson, S.; Berst, K.B.; Plapp, B.V.; Höög, J.O. Enzymatic mechanism of low-activity mouse alcohol dehydrogenase 2 (2004), Biochemistry, 43, 1323-1328.
[LeBrun 2004] LeBrun, L.A.; Park, D.H.; Ramaswamy, S.; Plapp, B.V. Participation of histidine-51 in catalysis by horse liver alcohol dehydrogenase (2004), Biochemistry, 43, 3014-3026.
[Chinnawirotpisan 2003] Chinnawirotpisan, P.; Matsushita, K.; Toyama, H.; Adachi, O.; Limtong, S.; Theeragool, G. Purification and characterization of two NAD-dependent alcohol dehydrogenases (ADHs) induced in the quinoprotein ADH-deficient mutant of Acetobacter pasteurianus SKU1108 (2003), Biosci. Biotechnol. Biochem., 67, 958-965.
[Stroemberg 2002] Stroemberg, P.; Svensson, S.; Hedberg, J.J.; Nordling, E.; Hoog, J.O. Identification and characterisation of two allelic forms of human alcohol dehydrogenase 2 (2002), Cell. Mol. Life Sci., 59, 552-559.
[Plapp 2003] Plapp, B.V.; Berst, K.B. Specificity of human alcohol dehydrogenase 1C*2 (gamma2gamma2) for steroids and simulation of the uncompetitive inhibition of ethanol metabolism (2003), Chem. Biol. Interact., 143-144, 183-193.
[Fontaine 2002] Fontaine, F.R.; Dunlop, R.A.; Petersen, D.R.; Burcham, P.C. Oxidative bioactivation of crotyl alcohol to the toxic endogenous aldehyde crotonaldehyde: association of protein carbonylation with toxicity in mouse hepatocytes (2002), Chem. Res. Toxicol., 15, 1051-1058.
[Martras 2004b] Martras, S.; Alvarez, R.; Martinez, S.E.; Torres, D.; Gallego, O.; Duester, G.; Farres, J.; de Lera, A.R.; Pares, X. The specificity of alcohol dehydrogenase with cis-retinoids. Activity with 11-cis-retinol and localization in retina (2004), Eur. J. Biochem., 271, 1660-1670.
[Leskovac 2002] Leskovac, V.; Trivic, S.; Pericin, D. The three zinc-containing alcohol dehydrogenases from bakers' yeast, Saccharomyces cerevisiae (2002), FEMS Yeast Res., 2, 481-494.
[Miroliaei 2002] Miroliaei, M.; Nemat-Gorgani, M. Effect of organic solvents on stability and activity of two related alcohol dehydrogenases: a comparative study (2002), Int. J. Biochem. Cell Biol., 34, 169-175.
[Chou 2002] Chou, C.F.; Lai, C.L.; Chang, Y.C.; Duester, G.; Yin, S.J. Kinetic mechanism of human class IV alcohol dehydrogenase functioning as retinol dehydrogenase (2002), J. Biol. Chem., 277, 25209-25216.
[Koumanov 2003] Koumanov, A.; Benach, J.; Atrian, S.; Gonzalez-Duarte, R.; Karshikoff, A.; Ladenstein, R. The catalytic mechanism of Drosophila alcohol dehydrogenase: evidence for a proton relay modulated by the coupled ionization of the active site lysine/tyrosine pair and a NAD+ ribose OH switch (2003), Proteins, 51, 289-298.
[Nosova 1997] Nosova, T.; Jousimies-Somer, H.; Kaihovaara, P.; Jokelainen, K.; Heine, R.; Salaspuro, M. Characteristics of alcohol dehydrogenases of certain aerobic bacteria representing human colonic flora (1997), Alcohol. Clin. Exp. Res., 21, 489-494.
[Haseba 2006] Haseba, T.; Duester, G.; Shimizu, A.; Yamamoto, I.; Kameyama, K.; Ohno, Y. In vivo contribution of class III alcohol dehydrogenase (ADH3) to alcohol metabolism through activation by cytoplasmic solution hydrophobicity (2006), Biochim. Biophys. Acta, 1762, 276-283.
[Hirano 2005] Hirano, J.; Miyamoto, K.; Ohta, H. Purification and characterization of the alcohol dehydrogenase with a broad substrate specificity originated from 2-phenylethanol-assimilating Brevibacterium sp. KU 1309 (2005), J. Biosci. Bioeng., 100, 318-322.
[Raia 1996] Raia, C.A.; Caruso, C.; Marino, M.; Vespa, N.; Rossi, M. Activation of Sulfolobus solfataricus alcohol dehydrogenase by modification of cysteine residue 38 with iodoacetic acid (1996), Biochemistry, 35, 638-647.
[Giordano 1999] Giordano, A.; Cannio, R.; La Cara, F.; Bartolucci, S.; Rossi, M.; Raia, C.A. Asn249Tyr substitution at the coenzyme binding domain activates Sulfolobus solfataricus alcohol dehydrogenase and increases its thermal stability. (1999), Biochemistry, 38, 3043-3054.
[Cannio 1996] Cannio, R.; Fiorentino, G.; Carpinelli, P.; Rossi, M.; Bartolucci, S. Cloning and overexpression in Escherichia coli of the genes encoding NAD-dependent alcohol dehydrogenase from two Sulfolobus species (1996), J. Bacteriol., 178, 301-305.
[Raia 2001] Raia, C.A.; Giordano, A.; Rossi, M. Alcohol dehydrogenase from Sulfolobus solfataricus (2001), Methods Enzymol., 331, 176-195.
[Pennacchio 2008] Pennacchio, A.; Pucci, B.; Secundo, F.; La Cara, F.; Rossi, M.; Raia, C.A. Purification and characterization of a novel recombinant highly enantioselective short-chain NAD(H)-dependent alcohol dehydrogenase from Thermus thermophilus (2008), Appl. Environ. Microbiol., 74, 3949-3958.
[Cao 2008] Cao, Y.; Liao, L.; Xu, X.W.; Oren, A.; Wang, C.; Zhu, X.F.; Wu, M. Characterization of alcohol dehydrogenase from the haloalkaliphilic archaeon Natronomonas pharaonis (2008), Extremophiles, 12, 471-476.
[Hoellrigl 2008] Hoellrigl, V.; Hollmann, F.; Kleeb, A.C.; Buehler, K.; Schmid, A. TADH, the thermostable alcohol dehydrogenase from Thermus sp. ATN1: a versatile new biocatalyst for organic synthesis (2008), Appl. Microbiol. Biotechnol., 81, 263-273.
[Pennacchio 2009] Pennacchio, A.; Esposito, L.; Zagari, A.; Rossi, M.; Raia, C.A. Role of Tryptophan 95 in substrate specificity and structural stability of Sulfolobus solfataricus alcohol dehydrogenase (2009), Extremophiles, 13, 751-761.
[Devi 2009] Devi, P.G.; Chakraborty, P.K.; Dasgupta, D. Inhibition of a Zn(II)-containing enzyme, alcohol dehydrogenase, by anticancer antibiotics, mithramycin and chromomycin A3 (2009), J. Biol. Inorg. Chem., 14, 347-359.
[Haseba 2008] Haseba, T.; Sugimoto, J.; Sato, S.; Abe, Y.; Ohno, Y. Phytophenols in whisky lower blood acetaldehyde level by depressing alcohol metabolism through inhibition of alcohol dehydrogenase 1 (class I) in mice (2008), Metab. Clin. Exp., 57, 1753-1759.
[Kollock 2008] Kollock, R.; Frank, H.; Seidel, A.; Meinl, W.; Glatt, H. Oxidation of alcohols and reduction of aldehydes derived from methyl- and dimethylpyrenes by cDNA-expressed human alcohol dehydrogenases (2008), Toxicology, 245, 65-75.
[Zhou 2013] Zhou, S.; Zhang, S.C.; Lai, D.Y.; Zhang, S.L.; Chen, Z.M. Biocatalytic characterization of a short-chain alcohol dehydrogenase with broad substrate specificity from thermophilic Carboxydothermus hydrogenoformans (2013), Biotechnol. Lett., 35, 359-365.
[Pennacchio 2013b] Pennacchio, A.; Rossi, M.; Raia, C.A. Synthesis of cinnamyl alcohol from cinnamaldehyde with Bacillus stearothermophilus alcohol dehydrogenase as the isolated enzyme and in recombinant E. coli cells (2013), Appl. Biochem. Biotechnol., 170, 1482-1490.
[Hirakawa 2004] Hirakawa, H.; Kamiya, N.; Kawarabayashi, Y.; Nagamune, T. Properties of an alcohol dehydrogenase from the hyperthermophilic archaeon Aeropyrum pernix K1 (2004), J. Biosci. Bioeng., 97, 202-206.
[Extance 2013] Extance, J.; Crennell, S.J.; Eley, K.; Cripps, R.; Hough, D.W.; Danson, M.J. Structure of a bifunctional alcohol dehydrogenase involved in bioethanol generation in Geobacillus thermoglucosidasius (2013), Acta Crystallogr. Sect. D, 69, 2104-2115.
[Kirmair 2015] Kirmair, L.; Seiler, D.L.; Skerra, A. Stability engineering of the Geobacillus stearothermophilus alcohol dehydrogenase and application for the synthesis of a polyamide 12 precursor (2015), Appl. Microbiol. Biotechnol., 99, 10501-10513.
[Takeda 2014] Takeda, M.; Anamizu, S.; Motomatsu, S.; Chen, X.; Thapa Chhetri, R. Identification and characterization of a mycobacterial NAD+-dependent alcohol dehydrogenase with superior reduction of diacetyl to (S)-acetoin (2014), Biosci. Biotechnol. Biochem., 78, 1879-1886.
[Malver 2014] Malver, O.; Sebastian, M.J.; Oppenheimer, N.J. Alteration in substrate specificity of horse liver alcohol dehydrogenase by an acyclic nicotinamide analog of NAD(+) (2014), DNA Repair, 23, 95-100.
[Laadan 2014] Laadan, B.; Wallace-Salinas, V.; Carlsson, A.J.; Almeida, J.R.; Radstroem, P.; Gorwa-Grauslund, M.F. Furaldehyde substrate specificity and kinetics of Saccharomyces cerevisiae alcohol dehydrogenase 1 variants (2014), Microb. Cell Fact., 13, 112.
[Tsuji 2016b] Tsuji, K.; Yoon, K.S.; Ogo, S. Biochemical characterization of a bifunctional acetaldehyde-alcohol dehydrogenase purified from a facultative anaerobic bacterium Citrobacter sp. S-77 (2016), J. Biosci. Bioeng., 121, 253-258 .
[Abdallah 2018] Abdallah, W.; Solanki, K.; Banta, S. Insertion of a calcium-responsive beta-roll domain into a thermostable alcohol dehydrogenase enables tunable control over cofactor selectivity (2018), ACS Catal., 8, 1602-1613 .
[Campbell 2010] Campbell, E.; Wheeldon, I.; Banta, S. Broadening the cofactor specificity of a thermostable alcohol dehydrogenase using rational protein design introduces novel kinetic transient behavior (2010), Biotechnol. Bioeng., 107, 763-774 .
[Enugala 2020] Enugala, T.; Morato, M.; Kamerlin, S.; Widersten, M. The role of substrate-coenzyme crosstalk in determining turnover rates in Rhodococcus ruber alcohol dehydrogenase (2020), ACS Catal., 10, 9115-9128 .
[Huang 2018] Huang, L.; Sayoga, G.; Hollmann, F.; Kara, S. Horse liver alcohol dehydrogenase-catalyzed oxidative lactamization of amino alcohols (2018), ACS Catal., 8, 8680-8684 .
[Kamenskikh 2018] Kamenskikh, K.; Vekshin, N. Reactions of NADH oxidation by tetrazolium and ubiquinone catalyzed by yeast alcohol dehydrogenase (2018), Appl. Biochem. Microbiol., 54, 316-319 .
[Plapp 2021] Plapp, B.; Subramanian, R. Alternative binding modes in abortive NADH-alcohol complexes of horse liver alcohol dehydrogenase (2021), Arch. Biochem. Biophys., 701, 108825 .
[Van Lis 2017] Van Lis, R.; Popek, M.; Coute, Y.; Kosta, A.; Drapier, D.; Nitschke, W.; Atteia, A. Concerted up-regulation of aldehyde/alcohol dehydrogenase (ADHE) and starch in Chlamydomonas reinhardtii increases survival under dark anoxia (2017), J. Biol. Chem., 292, 2395-2410 .